Ortholog: precorrin-2 dehydrogenase / sirohydrochlorin ferrochelatase
KEGG ortholog K02304
Symbol: MET8
EC: 1.3.1.76, 4.99.1.4

Reactions catalysed:
* Siroheme + 2 H+ <=> Fe2+ + Sirohydrochlorin (R02864)
* Precorrin 2 + NAD+ <=> Sirohydrochlorin + NADH + H+ (R03947)

Pathways:
* Porphyrin metabolism (map00860)
* Metabolic pathways (map01100)
* Biosynthesis of secondary metabolites (map01110)
* Microbial metabolism in diverse environments (map01120)
* Biosynthesis of cofactors (map01240)

Modules:
* Siroheme biosynthesis, glutamyl-tRNA => siroheme (M00846)
* Cobalamin biosynthesis, anaerobic, uroporphyrinogen III => sirohydrochlorin => cobyrinate a,c-diamide (M00924)

Functional classification:
* Enzymes > 1. Oxidoreductases > 1.3  Acting on the CH-CH group of donors > 1.3.1  With NAD+ or NADP+ as acceptor > 1.3.1.76  precorrin-2 dehydrogenase
* Enzymes > 4. Lyases > 4.99  Other lyases > 4.99.1  Sole sub-subclass for lyases that do not belong in the other subclasses > 4.99.1.4  sirohydrochlorin ferrochelatase

Genes in model organisms:
* Saccharomyces cerevisiae (budding yeast): MET8
* Schizosaccharomyces pombe (fission yeast): met8

Cross-references:
* COG: COG1648
* GO: 0043115 0004325

References:
* Schubert HL et al. The structure of Saccharomyces cerevisiae Met8p, a bifunctional dehydrogenase and ferrochelatase. EMBO J 21:2068-75 (2002) doi:10.1093/emboj/21.9.2068
